Regulated entity: ME1
Type: protein
Organism: Homo sapiens
Identifier: P48163
Protein name: NADP-dependent malic enzyme

Curated causal relations that act on it:
ACAT1 (Acetyl-CoA acetyltransferase, mitochondrial) up-regulates the activity of ME1 by acetylation at Lys337 (KIWLVDSkGLIVKGR).
  Evidence (PMID 31735643): PGAM5-mediated dephosphorylation of malic enzyme 1 (ME1) at S336 allows increased ACAT1-mediated K337 acetylation, leading to ME1 dimerization and activation, both of which are reversed by NEK1 kinase-mediated S336 phosphorylation. SIRT6 deacetylase antagonizes ACAT1 function in a manner that involves mutually exclusive ME1 S336 phosphorylation and K337 acetylation.

PGAM5 (Serine/threonine-protein phosphatase PGAM5, mitochondrial) up-regulates the activity of ME1 by dephosphorylation at Ser336 (KKIWLVDsKGLIVKG).
  Evidence (PMID 31735643): PGAM5-mediated dephosphorylation of malic enzyme 1 (ME1) at S336 allows increased ACAT1-mediated K337 acetylation, leading to ME1 dimerization and activation, both of which are reversed by NEK1 kinase-mediated S336 phosphorylation. SIRT6 deacetylase antagonizes ACAT1 function in a manner that involves mutually exclusive ME1 S336 phosphorylation and K337 acetylation.

SIRT6 (NAD-dependent protein deacylase sirtuin-6) down-regulates the activity of ME1 by deacetylation at Lys337 (KIWLVDSkGLIVKGR).
  Evidence (PMID 31735643): PGAM5-mediated dephosphorylation of malic enzyme 1 (ME1) at S336 allows increased ACAT1-mediated K337 acetylation, leading to ME1 dimerization and activation, both of which are reversed by NEK1 kinase-mediated S336 phosphorylation. SIRT6 deacetylase antagonizes ACAT1 function in a manner that involves mutually exclusive ME1 S336 phosphorylation and K337 acetylation.

NEK1 (Serine/threonine-protein kinase Nek1) down-regulates the activity of ME1 by phosphorylation at Ser336 (KKIWLVDsKGLIVKG).
  Evidence (PMID 31735643): PGAM5-mediated dephosphorylation of malic enzyme 1 (ME1) at S336 allows increased ACAT1-mediated K337 acetylation, leading to ME1 dimerization and activation, both of which are reversed by NEK1 kinase-mediated S336 phosphorylation. SIRT6 deacetylase antagonizes ACAT1 function in a manner that involves mutually exclusive ME1 S336 phosphorylation and K337 acetylation.